Pathway: protein lipoylation via endogenous pathway
Organism: Chlamydia trachomatis serovar L2b (strain UCH-1/proctitis)

Class: Protein modification

Sub-pathway: protein N(6)-(lipoyl)lysine from octanoyl-[acyl-carrier-protein]
Step 2 of 2: Lipoyl synthase, gene lipA (CTLon_0815), UniProt B0BA11, EC 2.8.1.8
  [[Fe-S] cluster scaffold protein carrying a second [4Fe-4S](2+) cluster] + N(6)-octanoyl-L-lysyl-[protein] + 2 oxidized [2Fe-2S]-[ferredoxin] + 2 S-adenosyl-L-methionine + 4 H(+) = [[Fe-S] cluster scaffold protein] + N(6)-[(R)-dihydrolipoyl]-L-lysyl-[protein] + 4 Fe(3+) + 2 hydrogen sulfide + 2 5'-deoxyadenosine + 2 L-methionine + 2 reduced [2Fe-2S]-[ferredoxin] [RHEA:16585]
  Cofactors: [4Fe-4S] cluster
  Location: Cytoplasm
  Evidence for the pathway: by sequence model
